Compound: Dihydromikanolide
KEGG compound C09397

[Properties]
Formula: C15H16O6
Exact mass: 292.0947
Mol weight: 292.28

[Classification]
Phytochemical compounds > Terpenoids > Sesquiterpenoids (C15) > Germacrenes

[Cross-references]
CAS: 23758-04-5
PubChem: 11588
KNApSAcK: C00003251
NIKKAJI: J16.561A
